RHEA:71615: (S)-malate(in) + sulfate(out) = (S)-malate(out) + sulfate(in)

Left side:
- (S)-malate [(S)-malate(2−)] (inside): CHEBI:15589; formula C4H4O5, charge -2; SMILES O=C([O-])C[C@H](O)C(=O)[O-]
- sulfate (outside): CHEBI:16189; formula O4S, charge -2; SMILES O=S(=O)([O-])[O-]
Right side:
- (S)-malate [(S)-malate(2−)] (outside): CHEBI:15589; formula C4H4O5, charge -2; SMILES O=C([O-])C[C@H](O)C(=O)[O-]
- sulfate (inside): CHEBI:16189; formula O4S, charge -2; SMILES O=S(=O)([O-])[O-]
Reaction SMILES (left to right): O=C([O-])C[C@H](O)C(=O)[O-].O=S(=O)([O-])[O-]>>O=C([O-])C[C@H](O)C(=O)[O-].O=S(=O)([O-])[O-]
Status: approved, transport across a membrane, chemically balanced.
Cross-references: Reactome R-HSA-1614546.5
Specific form of: a dicarboxylate(in) + sulfate(out) = a dicarboxylate(out) + sulfate(in) (RHEA:76595)

Enzymes curated in Swiss-Prot (12 proteins, 7 organisms):
- Caenorhabditis elegans: slc-25a10, Mitochondrial dicarboxylate carrier (G5EE96; experimental; PMID:9733776)
- Homo sapiens (Human): SLC25A14, Brain mitochondrial carrier protein 1 (O95258; experimental; PMID:31356773); SLC25A30, Kidney mitochondrial carrier protein 1 (Q5SVS4; experimental; PMID:31356773); SLC25A10, Mitochondrial dicarboxylate carrier (Q9UBX3; experimental; PMID:38780415)
- Rattus norvegicus (Rat): Slc25a10, Mitochondrial dicarboxylate carrier (O89035; experimental; PMID:3355813, PMID:9733776); Slc25a30, Kidney mitochondrial carrier protein 1 (Q5PQM9; by similarity)
- Macaca fascicularis (Crab-eating macaque) (Cynomolgus monkey): SLC25A30, Kidney mitochondrial carrier protein 1 (Q8HXE3; by similarity)
- Mus musculus (Mouse): Slc25a30, Kidney mitochondrial carrier protein 1 (Q9CR58; by similarity); Slc25a10, Mitochondrial dicarboxylate carrier (Q9QZD8; by similarity); Slc25a14, Brain mitochondrial carrier protein 1 (Q9Z2B2; by similarity)
- Xenopus laevis (African clawed frog): slc25a30, Kidney mitochondrial carrier protein 1 (Q6GQ22; by similarity)
- Xenopus tropicalis (Western clawed frog) (Silurana tropicalis): slc25a30, Kidney mitochondrial carrier protein 1 (Q5XGI1; by similarity)

Literature: PMID:3355813, PMID:31356773
